geranyl-diphosphate diphosphate-lyase [cyclizing, (+)-sabinene-forming]
KEGG reaction R09966

[Equation]
Geranyl diphosphate <=> (+)-Sabinene + Diphosphate

[Compounds]
* Diphosphate (C00013, H4P2O7)
* Geranyl diphosphate (C00341, C10H20O7P2)
* (+)-Sabinene (C20230, C10H16)

[Substrate-product pairs]
* Geranyl diphosphate / (+)-Sabinene (RC02763)

[Enzymes]
* (+)-sabinene synthase (EC 4.2.3.110)

[Cross-references]
* RHEA: 32550
